Curated chemical-gene interactions, Comparative Toxicogenomics Database
Organism: Homo sapiens

Effects on cell and tissue processes:
- the compound results in increased positive regulation of cell death, in HeLa Cells (PMID 3841536)

Compound: trienomycin B (MeSH C047782)
